Automatic matches of the figure's words to Homo sapiens gene names (unchecked): GPX1, RUNX2, BMP2

Caption: The schematic diagram of the mechanism of MOP in improving TD broilers by regulating the BMP/Smads signaling pathway. ALP, Alkaline phosphatase; BMP-2, Bone morphogenetic protein-2; GSH-Px, Glutathione peroxidase; MDA, Malondialdehyde; Runx2, Runt-related transcription factor-2; ROS, Reactive oxygen species; Smad1,4,5,8, Smad family member 1,4,5,8; TGPI, Tibial growth plate index; T-SOD, Total super-oxide dismutase; TWI, Tibial weight index.
Paper: Morinda officinalis Polysaccharides Ameliorates Bone Growth by Attenuating Oxidative Stress and Regulating the Gut Microbiota in Thiram-Induced Tibial Dyschondroplasia Chickens. Chaodong Zhang, et al. Metabolites. 2022 Oct;12(10):958. PMC9609565, F7
Pathway figure: Morinda officinalis Polysaccharides Ameliorates Bone Growth by Attenuating Oxidative Stress and Regulating the Gut Microbiota in Thiram-Induced Tibial Dyschondroplasia Chickens
